Reaction: GTP + CMP <-> GDP + CDP (SABIO-RK)

Escherichia coli: UMP/CMP kinase (EC 2.7.4.14). Source: CMP kinase from Escherichia coli is structurally related to other nucleoside monophosphate kinases (PMID 8576266).
  GTP + CMP => GDP + CDP; recombinant; pH 7.4, 30 °C; Km(GTP) 0.00064 M, concentration(GTP) 2.5e-05 to 0.002 M, Vmax 0.003883 mol s^-1 g^-1, concentration(CMP) 0.0001 M